Reaction: ATP + D-Glucuronate <-> ADP + D-Glucuronate 1-phosphate (SABIO-RK)

Arabidopsis thaliana: glucuronokinase (EC 2.7.1.43), GLCAK1 (Q93ZC9). Source: Cloning of Glucuronokinase from Arabidopsis thaliana, the last missing enzyme of the myo-inositol oxygenase pathway to nucleotide sugars (PMID 19951951).
  D-Glucuronate + ATP => ADP + D-Glucuronate 1-phosphate; tissue flower; cofactor Mg2+; rate law Michaelis-Menten; recombinant; pH 7.5; concentration(Mg2+) 0.01 M, concentration(ATP) 0.0012 M, Vmax 0.0002033 mol s^-1 g^-1, concentration(D-Glucuronate) 1e-05 to 0.0014 M, concentration(unknown compound) 4.167e-07 M s^-1, Km(D-Glucuronate) 0.000697 M, kcat 8.3 s^-1
  D-Glucuronate + ATP => D-Glucuronate 1-phosphate + ADP; tissue flower; cofactor Mg2+; rate law Hill Cooperativity; recombinant; pH 7.5; concentration(unknown compound) 4.167e-07 M s^-1, concentration(D-Glucuronate) 0.0014 M, concentration(Mg2+) 0.01 M, Vmax 0.00021 mol s^-1 g^-1, concentration(ATP) 1e-05 to 0.0012 M, kcat 8.5 s^-1, S_half(ATP) 0.000555 M, Hill coefficient(ATP) 1.54